Reaction class: C1b-C2b:*-*:C1d+C6a-C2c+C6a; C1d-C2c:O1a-*:C1a+C1b+C1b-C1a+C1b+C2b
KEGG reaction class RC03563 (atom-type changes at the reaction centre, the different atoms and the matched atoms)

Substrate-product pairs:
- (R)-5-Phosphomevalonate / trans-Anhydromevalonate 5-phosphate

Reactions:
- (R)-5-Phosphomevalonate <=> trans-Anhydromevalonate 5-phosphate + H2O (R12894)

Pathways:
- Terpenoid backbone biosynthesis (rn00900)
- Metabolic pathways (rn01100)
- Biosynthesis of secondary metabolites (rn01110)

Orthologs:
- phosphomecalonate degydratase small subunit [EC:4.2.1.182] (K09128)
- phosphomecalonate degydratase large subunit [EC:4.2.1.182] (K25517)
